One subsystem of iECDH10B_1368, a genome-scale metabolic model of Escherichia coli str. K-12 substr. DH10B: 23 reactions and 24 genes.

reaction | equation | compartment | EC | gene rule | PMID
3-deoxy-D-arabino-heptulosonate 7-phosphate synthetase | D-Erythrose 4-phosphate + H2O + Phosphoenolpyruvate → 2-Dehydro-3-deoxy-D-arabino-heptonate 7-phosphate + Phosphate | cytosol | 2.5.1.54 | aroF [ECDH10B_2768] or aroG [ECDH10B_0821] or aroH [ECDH10B_1840] | -
3-dehydroquinate synthase | 2-Dehydro-3-deoxy-D-arabino-heptonate 7-phosphate → 3-Dehydroquinate + Phosphate | cytosol | 4.2.3.4 | aroB [ECDH10B_3564] | -
3-dehydroquinate dehydratase, irreversible | 3-Dehydroquinate → 3-Dehydroshikimate + H2O | cytosol | 4.2.1.10 | aroD [ECDH10B_1829] | -
Shikimate dehydrogenase | 3-Dehydroshikimate + H+ + NADPH ⇌ NADP+ + Shikimate | cytosol | 1.1.1.25, 1.1.1.282 | ydiB [ECDH10B_1828] or aroE [ECDH10B_3456] | -
Shikimate kinase | ATP + Shikimate → ADP + H+ + Shikimate 5-phosphate | cytosol | 2.7.1.71 | aroK [ECDH10B_3565] or aroL [ECDH10B_0345] | -
3-phosphoshikimate 1-carboxyvinyltransferase | Phosphoenolpyruvate + Shikimate 5-phosphate ⇌ 5-O-(1-Carboxyvinyl)-3-phosphoshikimate + Phosphate | cytosol | 2.5.1.19 | aroA [ECDH10B_0978] | -
Chorismate synthase | 5-O-(1-Carboxyvinyl)-3-phosphoshikimate → Chorismate + Phosphate | cytosol | 4.2.3.5 | aroC [ECDH10B_2491] | -
Anthranilate synthase | Chorismate + L-Glutamine → Anthranilate + L-Glutamate + H+ + Pyruvate | cytosol | 4.1.3.27 | trpD [ECDH10B_1378] and trpE [ECDH10B_1379] | -
Acetyl-CoA:anthranilate acetyltransferase | Acetyl-CoA + Anthranilate → N-Acetylanthranilate + CoA | cytosol | - | nhoA [ECDH10B_1594] | -
Anthranilate phosphoribosyltransferase | Anthranilate + 5-Phospho-alpha-D-ribose 1-diphosphate → Diphosphate + N-(5-Phospho-D-ribosyl)anthranilate | cytosol | 2.4.2.18 | trpD [ECDH10B_1378] | -
Phosphoribosylanthranilate isomerase (irreversible) | N-(5-Phospho-D-ribosyl)anthranilate → 1-(2-Carboxyphenylamino)-1-deoxy-D-ribulose 5-phosphate | cytosol | 5.3.1.24 | trpC [ECDH10B_1377] | -
Indole-3-glycerol-phosphate synthase | 1-(2-Carboxyphenylamino)-1-deoxy-D-ribulose 5-phosphate + H+ → C'-(3-Indolyl)-glycerol 3-phosphate + CO2 + H2O | cytosol | 4.1.1.48 | trpC [ECDH10B_1377] | -
Tryptophan synthase (indoleglycerol phosphate) | C'-(3-Indolyl)-glycerol 3-phosphate + L-Serine → Glyceraldehyde 3-phosphate + H2O + L-Tryptophan | cytosol | 4.2.1.20 | trpA [ECDH10B_1375] and trpB [ECDH10B_1376] | -
Tryptophanase (L-tryptophan) | H2O + L-Tryptophan ⇌ Indole + Ammonium + Pyruvate | cytosol | 4.1.99.1 | tnaA [ECDH10B_3895] | -
Tryptophan synthase (indole) | Indole + L-Serine → H2O + L-Tryptophan | cytosol | 4.2.1.122, 4.2.1.20 | trpA [ECDH10B_1375] and trpB [ECDH10B_1376] | -
Tryptophan synthase (indoleglycerol phosphate) | C'-(3-Indolyl)-glycerol 3-phosphate → Glyceraldehyde 3-phosphate + Indole | cytosol | 4.1.2.8, 4.2.1.20 | trpA [ECDH10B_1375] and trpB [ECDH10B_1376] | -
Phenylalanine transaminase | 2-Oxoglutarate + L-Phenylalanine ⇌ L-Glutamate + Phenylpyruvate | cytosol | 2.6.1.57, 2.6.1.5, 2.6.1.9, 2.6.1.1 | tyrB [ECDH10B_4243] or aspC [ECDH10B_0998] or ilvE [ECDH10B_3959] | -
Tyrosine transaminase | 2-Oxoglutarate + L-Tyrosine ⇌ 3-(4-Hydroxyphenyl)pyruvate + L-Glutamate | cytosol | 2.6.1.57, 2.6.1.5, 2.6.1.9, 2.6.1.1 | tyrB [ECDH10B_4243] or aspC [ECDH10B_0998] | -
Chorismate mutase | Chorismate → Prephenate | cytosol | 5.4.99.5 | pheA [ECDH10B_2766] or tyrA [ECDH10B_2767] | -
Prephenate dehydrogenase | NAD+ + Prephenate → 3-(4-Hydroxyphenyl)pyruvate + CO2 + NADH | cytosol | 1.3.1.12 | tyrA [ECDH10B_2767] | -
Prephenate dehydratase | H+ + Prephenate → CO2 + H2O + Phenylpyruvate | cytosol | 4.2.1.91, 4.2.1.51 | pheA [ECDH10B_2766] | -
Quinate dehydrogenase | NAD+ + Quinate ⇌ 3-Dehydroquinate + 2 H+ + NADH | cytosol | 1.1.1.24, 1.1.1.282 | ydiB [ECDH10B_1828] | -
Phospho-L-tyrosine phosphatase (periplasmic) | H2O + Phosphotyrosine → Phosphate + L-Tyrosine | periplasm | - | aphA [ECDH10B_4244] | -

Subsystem: Tyrosine, Tryptophan, and Phenylalanine Metabolism